myristate biosynthesis

Organism: Saccharomyces cerevisiae S288C
Source: YeastPathways SGD 22.5

Steps:
1. a butanoyl-[acp] + a malonyl-[acp] + H+ => a 3-oxohexanoyl-[acp] + CO2 + a soluble [acyl-carrier protein] (EC 2.3.1.179, 2.3.1.41; RXN-9516)
   enzyme: 3-oxoacyl-[acyl-carrier-protein] synthase, encoded by CEM1 (YER061C); evidence: experimental, PMID 8412701, 7988550
2. a 3-oxohexanoyl-[acp] + NADPH + H+ => a (3R)-3-hydroxyhexanoyl-[acp] + NADP+ (EC 1.1.1.100; RXN-9518)
   enzyme: 3-oxoacyl-[acyl-carrier-protein] reductase, encoded by OAR1 (YKL055C); evidence: experimental, PMID 14562095
3. a (3R)-3-hydroxyhexanoyl-[acp] => a (2E)-hex-2-enoyl-[acp] + H2O (EC 4.2.1.59; RXN-9520)
   no enzyme is linked to this step in the database
4. a hexanoyl-[acp] + NADP+ => a (2E)-hex-2-enoyl-[acp] + NADPH + H+ (EC 1.3.1.104, 1.3.1.10, 1.3.1.39; RXN-9521)
   no enzyme is linked to this step in the database
5. a hexanoyl-[acp] + a malonyl-[acp] + H+ => a 3-oxooctanoyl-[acp] + CO2 + a soluble [acyl-carrier protein] (EC 2.3.1.179, 2.3.1.41; RXN-9523)
   enzyme: 3-oxoacyl-[acyl-carrier-protein] synthase, encoded by CEM1 (YER061C); evidence: experimental, PMID 8412701, 7988550
6. a 3-oxooctanoyl-[acp] + NADPH + H+ => a (3R)-3-hydroxyoctanoyl-[acp] + NADP+ (EC 1.1.1.100; RXN-9524)
   enzyme: 3-oxoacyl-[acyl-carrier-protein] reductase, encoded by OAR1 (YKL055C); evidence: experimental, PMID 14562095
7. a (3R)-3-hydroxyoctanoyl-[acp] => a (2E)-oct-2-enoyl-[acp] + H2O (EC 4.2.1.59; 4.2.1.59-RXN)
   no enzyme is linked to this step in the database
8. an octanoyl-[acp] + NADP+ => a (2E)-oct-2-enoyl-[acp] + NADPH + H+ (EC 1.3.1.104, 1.3.1.10, 1.3.1.39; RXN-9526)
   no enzyme is linked to this step in the database
9. an octanoyl-[acp] + a malonyl-[acp] + H+ => a 3-oxodecanoyl-[acp] + CO2 + a soluble [acyl-carrier protein] (EC 2.3.1.179, 2.3.1.41; RXN-9527)
10. a 3-oxodecanoyl-[acp] + NADPH + H+ => a (3R)-3-hydroxydecanoyl-[acp] + NADP+ (EC 2.3.1.86, 2.3.1.85, 1.1.1.100; RXN-9528)
   no enzyme is linked to this step in the database
11. a (3R)-3-hydroxydecanoyl-[acp] => a (2E)-dec-2-enoyl-[acp] + H2O (EC 4.2.1.59; RXN-9655)
   no enzyme is linked to this step in the database
12. a decanoyl-[acp] + NADP+ => a (2E)-dec-2-enoyl-[acp] + NADPH + H+ (EC 1.3.1.104, 1.3.1.10, 1.3.1.39; RXN-9530)
   no enzyme is linked to this step in the database
13. a decanoyl-[acp] + a malonyl-[acp] + H+ => a 3-oxododecanoyl-[acp] + CO2 + a soluble [acyl-carrier protein] (EC 2.3.1.179, 2.3.1.41; RXN-9531)
14. a 3-oxododecanoyl-[acp] + NADPH + H+ => a (3R)-3-hydroxydodecanoyl-[acp] + NADP+ (EC 2.3.1.86, 2.3.1.85, 1.1.1.100; RXN-9532)
   no enzyme is linked to this step in the database
15. a (3R)-3-hydroxydodecanoyl-[acp] [cytosol] => a (2E)-dodec-2-enoyl-[acp] [cytosol] + H2O [cytosol] (EC 4.2.1.59; RXN-9533)
   no enzyme is linked to this step in the database
16. a dodecanoyl-[acp] + NADP+ => a (2E)-dodec-2-enoyl-[acp] + NADPH + H+ (EC 1.3.1.104, 1.3.1.10, 1.3.1.39; RXN-9534)
   no enzyme is linked to this step in the database
17. a dodecanoyl-[acp] + a malonyl-[acp] + H+ => a 3-oxotetradecanoyl-[acp] + CO2 + a soluble [acyl-carrier protein] (EC 2.3.1.41, 2.3.1.179; RXN-9535)
18. a 3-oxotetradecanoyl-[acp] + NADPH + H+ => a (3R)-3-hydroxytetradecanoyl-[acp] + NADP+ (EC 2.3.1.86, 2.3.1.85, 1.1.1.100; RXN-9536)
   no enzyme is linked to this step in the database
19. a (3R)-3-hydroxytetradecanoyl-[acp] => a (2E)-tetradec-2-enoyl-[acp] + H2O (EC 4.2.1.59; RXN-9537)
   no enzyme is linked to this step in the database
20. a myristoyl-[acp] + NADP+ => a (2E)-tetradec-2-enoyl-[acp] + NADPH + H+ (EC 1.3.1.104, 1.3.1.10, 1.3.1.39; RXN-9538)
   no enzyme is linked to this step in the database
21. reaction without a stored equation (EC 2.3.1; RXN3O-8214)
22. myristoyl-CoA + H2O => H+ + tetradecanoate + coenzyme A (EC 3.1.2.2; RXN-9626)

Genes (5): CEM1, OAR1, FAS2, TES1, FAS1

Identifier: PWY-5971-1
Synonyms: fatty acid biosynthesis; myristic acid biosynthesis; tetradecanoate biosynthesis; tetradecanoic biosynthesis; saturated fatty acid biosynthesis
Pathway class: Fatty Acid Biosynthesis
Linked pathways: a myristoyl-[acp] -> palmitate biosynthesis; a butanoyl-[acp] -> fatty acid biosynthesis, initial steps
Evidence: experimental

Summary:
Fatty acids are essential to all organisms except for archaea; they are major constituents of cellular membranes, and are used for energy storage and for posttranslational protein modifications. Most organisms are capable of synthesizing long chain (C12:0-C16:0) saturated fatty acids de novo. Although the initiation and termination reactions may vary, the cyclic series of chain-lengthening reactions are essentially the same across all organisms. The fatty acid chain, which starts as a 2-carbon chain from acetyl-CoA, is extended two carbons at a time by the addition of an acetyl group from malonyl-CoA. When the final length of the fatty acid is achieved, fatty acid synthesis is terminated. Each cycle of chain elongation involves 5 reactions with the following enzymatic activities: malonyl transferase (EC: 2.3.1.39), ketoacyl synthase (EC: 2.3.1.41), ketoacyl reductase (EC: 1.1.1.100), 3-hydroxyacyl dehydratase (EC: 4.2.1.58, 4.2.1.59, and 4.2.1.61), and enoyl-acyl reductase (EC: 1.3.1.10). In yeast, fatty acid biosynthesis is terminated with the release of fatty acyl-CoAs from fatty acid synthase (FAS), the enzyme complex that carries out de novo fatty acid biosynthesis. Palmitoyl- (C16) and stearoyl-CoA (C18) are the main products in yeast, while myristoyl-CoA (C14) is only produced in small amounts. To synthesize palmitoyl-CoA (C16) one acetyl-CoA and 7 malonyl-CoA molecules are required. The elongation substrate, malonyl-CoA is synthesized from the carboxylation of acetyl-CoA (EC 6.4.1.2) by the biotin-containing enzyme, acetyl-CoA carboxylase (Acc1p) [PMID 1350093]). Acetyl-CoA carboxylase is activated by the biotin:apoprotein ligase (Bpl1p) [PMID 7649444]). 

There are two types of FAS systems based on the organization of the catalytic sites. Fungi, animals, and some bacteria have type I FASs, which are large multi-functional proteins that contain all of the requisite catalytic active sites for fatty acid biosynthesis within domains on a single polypeptide (alpha) or on two polypeptides (alpha and beta). Fungal FASs are alpha6beta6 heterododecamers, animal FASs are alpha2 homodimers, and some type I bacterial FASs are alpha6 [PMID 17448991]. Bacteria, plants and mitochondria, on the other hand, have type II FAS systems, which are comprised of independent proteins, whereby each protein catalyzes a single step in the cyclic series of reactions [PMID 15952903].

The yeast FAS complex catalyzes a total of 8 reactions. The alpha subunit(Fas2p) catalyzes 3 reactions, ketoacyl synthase (EC: 2.3.1.41),ketoacyl reductase (EC: 1.1.1.100) and self pantetheinylation and the yeast beta subunit (Fas1p) catalyzes 5 reactions, acetyltransferase (EC 2.3.1.38), malonyl transferase (EC: 2.3.1.39),3-hydroxyacyl dehydratase (EC: 4.2.1.58, 4.2.1.59, and 4.2.1.61),enoyl-acyl reductase (EC: 1.3.1.10), and palmitoyl transferase (EC:2.3.1.-) [PMID 365179, 1100391, 10785388, 3528750, 374077].

FASs are regulated at the transcriptional and translational level as well as posttranslationally. In yeast, FAS is a housekeeping enzyme that is expressed constitutively at a low level, but its expression is also activated by the general yeast transcription factors Rap1, Abf1 and Reb1 [PMID 7925441] and theinositol/choline-responsive transcription factor heterodimer, Ino2p-Ino4p [PMID 1461729, 7862526]. The coordinate expression of the two subunits also appears to be regulated by Fas1p controlling the expression of FAS2 [PMID 11713312]. The FAS subunits are further regulated by proteolytic degradation of excess subunits. While the intact FAS multimeric complex (alpha6beta6 ) is stable, its individual subunits are rapidly degraded [PMID 1735446, 8262967].
